Stearidonic acid (cpd15016) in ModelSEED biochemistry

formula C18H27O2, charge -1, mass 275.0; SMILES CC/C=C\C/C=C\C/C=C\C/C=C\CCCCC(=O)[O-]; InChIKey JIWBIWFOSCKQMA-LTKCOYKYSA-M

Synonyms: ((6Z,9Z,12Z,15Z)-octadecatetraenoate; (6Z,9Z,12Z,15Z)-Octadecatetraenoic acid; (6Z,9Z,12Z,15Z)-octadeca-6,9,12,15-tetraenoate; (6Z,9Z,12Z,15Z)-octadeca-6,9,12,15-tetraenoic acid; (6Z,9Z,12Z,15Z)-octadecatetraenoic acid; 6,9,12,15-(Z,Z,Z,Z)-octadecatetraenoic acid; 6,9,12,15-Octadecatetraenoic acid; all-cis-octadeca-6,9,12,15-tetraenoic acid

KEGG C16300; MetaCyc CPD-12653

Formed in:
- O2 + Linolenate + AH2 <=> 2 H2O + A + Stearidonic acid (rxn07651, EC 1.14.19.-)
- O2 + Linolenate + Donor-H2 <=> 2 H2O + Stearidonic acid + Acceptor (rxn24839)
- eicosatetraenoate => Stearidonic acid (rxn24840)
- NADH + O2 + H+ + Octadecatrienoic Acid <=> 2 H2O + NAD + Stearidonic acid (rxn33910, EC 1.14.99.-)
- H2O + NADP + 9-octadecenal <=> NADPH + 8 H+ + Stearidonic acid (rxn36448, EC 1.2.1.5)
- H2O + NAD + 9-octadecenal <=> NADH + 8 H+ + Stearidonic acid (rxn36449, EC 1.2.1.5)
Consumed in:
- O2 + Stearidonic acid + Donor-H2 <=> 2 H2O + Acceptor + 9,12,15-(Z,Z,Z)-octadecatrien-6-ynoate (rxn22049)
- ATP + CoA + Stearidonic acid <=> PPi + AMP + C (rxn33921, EC 6.2.1.3)